A compound

Properties:
* Formula: C10H19NO9S3(CH2)n

Reactions:
* this compound + NADPH + H+ + Oxygen <=> omega-(Methylsulfinyl)alkyl-glucosinolate + NADP+ + H2O (R11804, EC 1.14.13.237)

Name of this compound: omega-(Methylthio)alkyl-glucosinolate
KEGG compound C21691
Also called: omega-(Methylsulfanyl)alkyl-glucosinolate

Comment:
* Generic compound in reaction hierarchy

Cross-references:
* PubChem: 350078268
